Mechanism diagram of KDM4A-AS1 regulating the degradation of AR/AR-Vs
Targeting KDM4A-AS1 represses AR/AR-Vs deubiquitination and enhances enzalutamide response in CRPC. Boya Zhang, et al. Oncogene. 2022;41(3):387-399. PMC8755543, F7

The upper panel shows that in HSPC, KDM4A-AS1 is under-expressed, MDM2 antagonizes USP14 and binds to AR. AR protein is degraded through the ubiquitin-proteasome pathway after being ubiquitinated by MDM2. The lower part shows that in CRPC, KDM4A-AS1 is highly expressed and stabilizes the USP14-AR/AR-Vs complex, KDM4A-AS1 enhances the deubiquitination of AR/AR-Vs, prevents AR/AR-Vs from being degraded by MDM2, and further promotes the progress of CRPC.

Possible Homo sapiens genes, matched automatically to the figure's text: MDM2, AR, USP14, KDM4A-AS1
